Garbanzol
KEGG compound C09751
Also called: 3,7,4'-Trihydroxyflavanone

Properties
  Formula: C15H12O5
  Exact mass: 272.0685
  Mol weight: 272.25

Reactions
  Liquiritigenin + 2-Oxoglutarate + Oxygen <=> Garbanzol + Succinate + CO2 (R07996, EC 1.14.11.9)
  5-Deoxyleucopelargonidin + NADP+ <=> Garbanzol + NADPH + H+ (R07998, EC 1.1.1.219)
  5-Deoxyleucopelargonidin <=> Garbanzol (R08000)
  Garbanzol + [Reduced NADPH---hemoprotein reductase] + Oxygen <=> Fustin + [Oxidized NADPH---hemoprotein reductase] + H2O (R08032, EC 1.14.14.82)

Pathways
  Flavonoid biosynthesis (map00941)

Classification
  Lipids > PK  Polyketides > PK12 Flavonoids > PK1214 Flavanones
  Phytochemical compounds > Flavonoids > Flavonoids > Dihyroflavonols

Cross-references
  CAS: 1226-22-8
  PubChem: 11939
  ChEBI: 174578 27587
  KNApSAcK: C00000964
  NIKKAJI: J1.902.445H
